Curated chemical-gene interactions, Comparative Toxicogenomics Database
Organism: Homo sapiens

Interactions in context:
- UGT1A10 protein results in increased chemical synthesis of the compound (PMID 19740398)
- alclofenac inhibits the reaction [UGT2B7 protein results in increased chemical synthesis of the compound] (PMID 19740398)
- Anti-Inflammatory Agents, Non-Steroidal inhibits the reaction [UGT2B7 protein results in increased chemical synthesis of the compound] (PMID 19740398)
- cicloprofen inhibits the reaction [UGT2B7 protein results in increased chemical synthesis of the compound] (PMID 19740398)
- Diclofenac inhibits the reaction [UGT2B7 protein results in increased chemical synthesis of the compound] (PMID 19740398)
- Diflunisal inhibits the reaction [UGT2B7 protein results in increased chemical synthesis of the compound] (PMID 19740398)
- Fenoprofen inhibits the reaction [UGT2B7 protein results in increased chemical synthesis of the compound] (PMID 19740398)
- Ibuprofen inhibits the reaction [UGT2B7 protein results in increased chemical synthesis of the compound] (PMID 19740398)
- Indomethacin inhibits the reaction [UGT2B7 protein results in increased chemical synthesis of the compound] (PMID 19740398)
- Ketoprofen inhibits the reaction [UGT2B7 protein results in increased chemical synthesis of the compound] (PMID 19740398)
- Ketorolac inhibits the reaction [UGT2B7 protein results in increased chemical synthesis of the compound] (PMID 19740398)
- Meclofenamic Acid inhibits the reaction [UGT2B7 protein results in increased chemical synthesis of the compound] (PMID 19740398)
- Mefenamic Acid inhibits the reaction [UGT2B7 protein results in increased chemical synthesis of the compound] (PMID 19740398)
- Naproxen inhibits the reaction [UGT2B7 protein results in increased chemical synthesis of the compound] (PMID 19740398)
- pirprofen inhibits the reaction [UGT2B7 protein results in increased chemical synthesis of the compound] (PMID 19740398)
- tiaprofenic acid inhibits the reaction [UGT2B7 protein results in increased chemical synthesis of the compound] (PMID 19740398)
- UGT2B7 protein results in increased chemical synthesis of the compound (PMID 19740398)

Compound: aldosterone 18-glucuronide (MeSH C018447)
